# (Araf)1 (Man)1
KEGG glycan G10217

## Properties
- Mass: 312.3
- Composition: (Araf)1 (Man)1

## Cross-references
- CCSD
- GlyTouCan: G20461NZ
- JCGGDB: JCGG-STR001607
